3-beta-D-Galactosyl-sn-glycerol
KEGG compound C05401
Also called: Galactosylglycerol

Properties
- Formula: C9H18O8
- Exact mass: 254.1002
- Mol weight: 254.23

Reactions
- 3-beta-D-Galactosyl-sn-glycerol + H2O <=> D-Galactose + Glycerol (R01104, EC 3.2.1.22)
- 1,2-Diacyl-3-beta-D-galactosyl-sn-glycerol + 2 H2O <=> 3-beta-D-Galactosyl-sn-glycerol + 2 Carboxylate (R03467, EC 3.1.1.26)
- 3-beta-D-Galactosyl-sn-glycerol + H2O <=> Galactose + Glycerol (R03616, EC 3.2.1.-)
- 3-beta-D-Galactosyl-sn-glycerol + 2 Fatty acid <=> 1,2-Diacyl-3-beta-D-galactosyl-sn-glycerol + 2 H2O (R04471, EC 3.1.1.26)

Pathways
- Galactose metabolism (map00052)
- Glycerolipid metabolism (map00561)

Cross-references
- PubChem: 7768
- ChEBI: 15754 191711
- PDB-CCD: RGG[PDBj]
- J-GLOBAL: J362.297E
